Regulated operon: pmi
Organism: Bacillus subtilis 168
Source: DBTBS 4.1

Genes
Genes Synonyms Direction Genome position Function COG ID
pmi yvyI, yvyI - 3686627..3687577 mannose-6-phosphate isomerase
pmi-BAC  

Operon evidence: Genome analysis
Reference: Margot P, et al. (1994)

Promoters

Binding factor Regulation Location Absolute position Binding seq.(cis-element) Experimental evidence
SigA Promoter -50:+10 3688683..3688742 TCGAGGAAAAGGCTGAAACAAAGCTTCTTTTCGACGTGATATAATAGATAGGAAGCGTTT Margot P, et al. (1994): PE SDS-PAGE

Terminator

Terminator sequence Absolute position Position from stop codon Free energy [kcal/mol] Downstream of
TTAAACTTAATCTCACTTCGAGGTTAAGTTTTTTTATTAGAAA
     >>>>>>>>>     <<<<<<<<<
3687573..3687595
-968..-946
-11.5
pmi
